FAD biosynthesis in Mycoplasmoides genitalium (strain ATCC 33530 / DSM 19775 / NCTC 10195 / G37) (Mycoplasma genitalium)

Class: Cofactor biosynthesis

Sub-pathway: FAD from FMN
Step 1 of 1: Bifunctional riboflavin kinase/FMN adenylyltransferase, gene ribF (MG145), UniProt P47391, EC 2.7.1.26, 2.7.7.2
  riboflavin + ATP = FMN + ADP + H(+) [RHEA:14357]
  FMN + ATP + H(+) = FAD + diphosphate [RHEA:17237]
  Function: Catalyzes the phosphorylation of riboflavin to FMN followed by the adenylation of FMN to FAD.
  Evidence for the pathway: by similarity
